Pathway figure: Putative pathway of speciation in Lycoris inferred from cytological and phylogenetic evidence
Paper: Unraveling the evolutionary complexity of Lycoris: Insights into chromosomal variation, genome size, and phylogenetic relationships. Xiaochun Shu, et al. Plant Divers. 2025 Nov;47(6). PMC12800772, F8

Caption: Putative pathway of speciation in Lycoris inferred from cytological and phylogenetic evidence. a) Putative chromosome compositions of hybrid species based on the chromosome base numbers of naturally distributed diploid species. b–e) Proposed parental combinations of hybrid species derived from cytological and phylogenetic analyses. Solid arrows indicate confirmed parental relationships, while dashed arrows represent hypothetical or possible parental sources. Green boxes represent naturally distributed diploid species, and gray-shaded boxes represent hybrid-derived species. Species names in blue and red fonts indicate autumn- and spring-leaf emergence species, respectively. “x2” indicates chromosome doubling events associated with hybridization
